chromosomal replication initiator protein DnaA (dnaA, PA0001)

Organism: Pseudomonas aeruginosa PAO1
Location: Cytoplasmic
General function: DNA replication, DNA replication initiation, regulation of DNA replication
Specific function: DNA binding, DNA replication origin binding, sequence-specific DNA binding, ATP binding